ω-hydroxylation of caprate and laurate

Organisms with evidence: Petunia x hybrida
Source: PlantCyc 17.0

Identifier: PWY-6465
Pathway class: Unusual Fatty Acid Biosynthesis
Expected taxonomic range: Viridiplantae
References: PMID 17213671, 10664841

Summary:
Plant membranes have a large component of fatty acids, which help in controlling the permeability of the membrane to solutes moving in and out of cells. A number of cytochrome P450 enzymes participate in fatty acid biosynthesis. Similar to mammalian fatty acid biosynthetic enzymes, plants also posses ω-fatty acid hydroxylases. In A thaliana, a ω-fatty acid hydroxylase which catalyzes the ω-hydroxylation of saturated and unsaturated fatty acids [PMID 18544608]. Omega fatty acids are postulated to play major roles in plant development and plant defense. In Petunia x hybrida the characterization of diverse fatty acids in the flower development stages and the enzymes catalyzing them indicate a significant role in stigma-pollen recognition [PMID 10664841]. Hydroxylated fatty acids are components of cutin and suberin and play a protective role and deflecting microbial attack.

Reactions in order:
1. lauroyl-CoA + H2O => H+ + laurate + coenzyme A (EC 3.1.2.2; RXN-9627)
   enzyme: acyl-CoA thioesterase [Arabidopsis thaliana], gene not recorded; evidence: PMID 14660652. Note: The recombinant Arabidopsis acyl-CoA thioesterase (encoded by ACH2) hydrolyzes both medium and long chain fatty acyl-CoAs. It has highest activity towards long chain fatty acyl-CoAs. Maximum rates were found with palmitoleoyl-CoA. The enzyme is insensitive to feedback inhibition by free coenzyme A. The ACH2 gene is highly expressed in mature tissues rather than in germinating seedlings where fatty acid beta-oxidation predominantly occurs. It indicates the role of the Arabidopsis ACH2, unlike what was suggested for the animal and yeast homologs, is not linked to fatty acid oxidation.
   enzyme: lauroyl-CoA thioesterase [Arabidopsis thaliana], gene not recorded; evidence: PMID 14660652. Note: The recombinant Arabidopsis acyl-CoA thioesterase (encoded by ACH2) hydrolyzes both medium and long chain fatty acyl-CoAs. It has highest activity towards long chain fatty acyl-CoAs. Maximum rates were found with palmitoleoyl-CoA. The enzyme is insensitive to feedback inhibition by free coenzyme A. The ACH2 gene is highly expressed in mature tissues rather than in germinating seedlings where fatty acid beta-oxidation predominantly occurs. It indicates the role of the Arabidopsis ACH2, unlike what was suggested for the animal and yeast homologs, is not linked to fatty acid oxidation.
2. laurate + a reduced [NADPH-hemoprotein reductase] + dioxygen => 12-hydroxylaurate + an oxidized [NADPH-hemoprotein reductase] + H2O (EC 1.14.14; RXN-11336)
   enzyme: laurate ω-hydroxylase [Pisum sativum], gene not recorded; evidence: PMID 16662431. Note: A protein was purified from microsomes of pea seedlings. The protein catalyzed the hydroxylation of lauric acid at the omega position. The enzyme requires strict substrate specificity and unlike other lauric omega hydroxylases does not require the NADPH-NADP synergy for the reaction to proceed. The enzyme however shows a requirement for electron donor NADH.
   enzyme: laurate 12-hydroxylase [Arabidopsis thaliana], encoded by CYP94C1 (AT2G27690); evidence: PMID 17868380. Note: The Arabidopsis enzyme was expressed in yeast. It had highest ω-hydroxylase activity with 9,10-epoxystearic acid, while also metabolized lauric acid (C12:0) and C18 unsaturated fatty acids. The enzyme activity with palmitic acid was low. When assayed with lauric acid, in addition to ω-hydroxylauric acid, a dicarboxylate derivative of lauric acid was detected after prolonged incubation. It indicates that CYP94C1 is capable of oxidizing fatty acids all the way to their dicarboxylate derivatives (so called ω-oxidation pathway).
   enzyme: laurate monooxygenase [Helianthus tuberosus], gene not recorded; evidence: PMID 7308207. Note: An enzyme fraction was separated from Helianthus tuberosus tuber tissues. The enzyme was a cytochrome P450 dependent laurate monooxygenase. The enzyme has strict substrate specificity and requires NADPH-NADH as co-factors. In intact tubers no sign of activity of this enzyme could be demonstrated; it was only induced by wounding and treatment with agents on the aging medium containing the tuber tissues. This enzyme catalyzes the conversion of laurate to ω-hydroxylaurate.
   enzyme: laurate dehydroxylase [Petunia x hybrida], encoded by CYP76J1; evidence: PMID 17213671. Note: A cDNA clone was isolated from Petunia x hybrida flower buds. The cDNA was recombinantly expressed in yeast microsomes. The expressed protein was purified and characterized. The gene encoded a cytochrome P450 monooxygenase that hydroxylated capric acid and laurate at the omega position.
   enzyme: cytochrome P450 fatty acid hydroxylase [Petunia x hybrida], encoded by IMT-2; evidence: PMID 10664841. Note: A cDNA clone was isolated from Petunia x hybrida floral buds. The cDNA was recombinantly expressed in yeast microsomes. The expressed enzyme catalyzes the laurate to its omega derivative. The enzyme is exclusively expressed in early stage of floral bud development and is absent in leaves, stems or roots. The enzyme appears to participate in the monooxygenation of fatty acids during flower development.
3. decanoyl-CoA + H2O => H+ + decanoate + coenzyme A (EC 3.1.2.2; RXN-9628)
   no enzyme is linked to this step in the database
4. decanoate + a reduced [NADPH-hemoprotein reductase] + dioxygen => 10-hydroxydecanoate + an oxidized [NADPH-hemoprotein reductase] + H2O (EC 1.14.14; RXN-11325)
   enzyme: caprate dehydroxylase [Petunia x hybrida], encoded by CYP76J1; evidence: PMID 17213671. Note: A cDNA clone was isolated from Petunia x hybrida flower buds. The cDNA was recombinantly expressed in yeast microsomes. The expressed protein was purified and characterized. The gene encoded a cytochrome P450 monooxygenase that hydroxylated capric acid and laurate at the omega position.

Genes (3): CYP94C1, CYP76J1, IMT-2
